D-octopine dehydrogenase
Rhea reaction RHEA:16285

Enzyme classification: EC 1.5.1.11, D-octopine dehydrogenase
Equation: D-octopine + NAD(+) + H2O = L-arginine + pyruvate + NADH + H(+)
Participants:
- D-octopine [D-octopine dizwitterion]: CHEBI:57520; formula C9H18N4O4, charge 0; SMILES C[C@@H]([NH2+][C@@H](CCCNC(N)=[NH2+])C(=O)[O-])C(=O)[O-]
- NAD(+) [NAD(1−)]: CHEBI:57540; formula C21H26N7O14P2, charge -1; SMILES NC(=O)c1ccc[n+]([C@@H]2O[C@H](COP(=O)([O-])OP(=O)([O-])OC[C@H]3O[C@@H](n4cnc5c(N)ncnc54)[C@H](O)[C@@H]3O)[C@@H](O)[C@H]2O)c1
- H2O [water]: CHEBI:15377; formula H2O, charge 0; SMILES O
- L-arginine [L-argininium(1+)]: CHEBI:32682; formula C6H15N4O2, charge 1; SMILES NC(=[NH2+])NCCC[C@H]([NH3+])C(=O)[O-]
- pyruvate: CHEBI:15361; formula C3H3O3, charge -1; SMILES CC(=O)C(=O)[O-]
- NADH [NADH(2−)]: CHEBI:57945; formula C21H27N7O14P2, charge -2; SMILES NC(=O)C1=CN([C@@H]2O[C@H](COP(=O)([O-])OP(=O)([O-])OC[C@H]3O[C@@H](n4cnc5c(N)ncnc54)[C@H](O)[C@@H]3O)[C@@H](O)[C@H]2O)C=CC1
- H(+) [hydron]: CHEBI:15378; formula H, charge 1; SMILES [H+]
Reaction SMILES (left to right): C[C@@H]([NH2+][C@@H](CCCNC(N)=[NH2+])C(=O)[O-])C(=O)[O-].NC(=O)C1=CC=C[N+]([C@@H]2O[C@H](COP(=O)([O-])OP(=O)([O-])OC[C@H]3O[C@@H](N4C=NC5=C4N=CN=C5N)[C@H](O)[C@@H]3O)[C@@H](O)[C@H]2O)=C1.[H]O[H]>>NC(=[NH2+])NCCC[C@H]([NH3+])C(=O)[O-].CC(=O)C(=O)[O-].NC(=O)C1=CN([C@@H]2O[C@H](COP(=O)([O-])OP(=O)([O-])OC[C@H]3O[C@@H](N4C=NC5=C4N=CN=C5N)[C@H](O)[C@@H]3O)[C@@H](O)[C@H]2O)C=CC1.[H+]
Status: approved, chemically balanced.
Gene Ontology function: GO:0047830 D-octopine dehydrogenase activity
Cross-references: MetaCyc 1.5.1.11-RXN; KEGG R00562

Enzymes curated in Swiss-Prot (5 proteins, 5 organisms):
- Pecten maximus (King scallop) (Pilgrim's clam): odh1, Octopine dehydrogenase (Q9BHM6; experimental; PMID:18028427)
- Agrobacterium tumefaciens (strain 15955): ocs, Protein ocs (P0A395)
- Agrobacterium tumefaciens (strain Ach5): ocs, Protein ocs (P0A394)
- Gillisella vitis (Agrobacterium vitis): ocs, Protein ocs (P94210)
- Mizuhopecten yessoensis (Japanese scallop) (Patinopecten yessoensis): odh, Octopine dehydrogenase (Q8N0P0; by similarity)

Literature: PMID:18028427, PMID:4310628
